A human gene variant entry

[Variations]
- mutations; OmimVar: 114180

[Networks]
- Calcium signaling (nt06528)

[Diseases]
- Long QT syndrome (H00720)
- Catecholaminergic polymorphic ventricular tachycardia (H01019)

This variant is CALM1 mutation.
KEGG variant 801v1, Homo sapiens
Type: Loss of function
Gene: CALM1  calmodulin 1

[References]
- Wleklinski MJ et al. Molecular and tissue mechanisms of catecholaminergic polymorphic ventricular tachycardia. J Physiol 598:2817-2834 (2020) PMID:32115705
- Prakash O et al. Calmodulin variant E140G associated with long QT syndrome impairs CaMKIIdelta autophosphorylation and L-type calcium channel inactivation. J Biol Chem 299:102777 (2023) PMID:36496072
